# Phenylacetate Metabolism (SMP0000126, PW000033)

Organism: Homo sapiens
Category: Metabolite Pathway / Metabolic

## Description
Phenylacetate (or phenylacetic acid) metabolism involves two steps. The first step is the conversion of phenylacetate into phenylacetyl-CoA which is catalyzed by acyl-coenzyme A synthetase ACSM1 or acyl-coenzyme A synthetase ACSM2B. Coenzyme A and ATP are also involved in this first step and AMP and pyrophosphate will be generated during the first step of metabolism. In the second step, phenylacetyl-CoA and L-glutamine interacts with glycine N-acyltransferase to generate coenzyme A as well as phenylacetylglutamine, of which the latter will be excreted in the urine. Phenylacetate metabolism provides a route that facilitates the excretion of nitrogen for patients with urea cycle defects; hence, it is important for clinical purposes.

## Proteins
Acyl-coenzyme A synthetase ACSM1, mitochondrial (ACSM1, Q08AH1); Acyl-coenzyme A synthetase ACSM2B, mitochondrial (ACSM2B, Q68CK6); Glycine N-acyltransferase (GLYAT, Q6IB77)

## Metabolites
Adenosine monophosphate; Adenosine triphosphate; Coenzyme A; L-Glutamine; Phenylacetic acid; Phenylacetyl-CoA; Phenylacetylglutamine; Pyrophosphate

## Reactions
1. Coenzyme A + Adenosine triphosphate + Phenylacetic acid => Phenylacetyl-CoA + Adenosine monophosphate + Pyrophosphate; catalysed by Acyl-coenzyme A synthetase ACSM2B, mitochondrial (ACSM2B), Acyl-coenzyme A synthetase ACSM1, mitochondrial (ACSM1); EC 6.2.1.2; in Mitochondrial Matrix
2. Phenylacetyl-CoA + L-Glutamine => Phenylacetylglutamine + Coenzyme A; catalysed by Glycine N-acyltransferase (GLYAT); in Mitochondrial Matrix
3. Transport: Phenylacetylglutamine [Cytosol] => Phenylacetylglutamine

## Linked pathways
Glutamate Metabolism (SMP0000072) via L-Glutamine; Ammonia Recycling (SMP0000009) via L-Glutamine

## References
PMID 11470804, PMID 15489334, PMID 10434065, PMID 10630424, PMID 22475485, PMID 16554811, PMID 12616642, PMID 15221005, PMID 15616553